A drug

## Properties
* Formula: C15H11Cl3N4S. HCl
* Exact mass: 419.9537
* Mol weight: 422.16

## Efficacy
* Antifungal

## Targets
* sterol 14alpha-demethylase

## Class
* Antifungal
* DG01883  Imidazole antifungal

Name of this drug: Zinoconazole hydrochloride (USAN)
KEGG drug D06373

## Classification
* Drug groups > Antifungal > DG01883  Imidazole antifungal
* Antimicrobials > Antifungals > Ergosterol biosynthesis inhibitor > Imidazole

## Comment
* Imidazole derivative

## Cross-references
* CAS: 80168-44-1
* PubChem: 47208030
* LigandBox: D06373
